probable amino acid permease (PA1916)

Organism: Pseudomonas aeruginosa PAO1
Location: Cytoplasmic Membrane
General function: amino acid transport, amino acid transmembrane transport

Gene Ontology
Component: membrane
Process: amino acid transport; amino acid transmembrane transport